Alternative NF-kappaB pathway
Signed pathway graph from NCI-PID. Organism: Homo sapiens.

- NIK activates or gives rise to (+) NF kappa B2 p100/RelB; IKK alpha homodimer
- IKK alpha homodimer is a complex of CHUK
- IKK alpha homodimer activates or gives rise to (+) NF kappa B2 p100/RelB; IKK alpha homodimer
- NF kappa B1 p50/RelB is a complex of RELB, NFKB1
- NF kappa B1 p50/RelB activates or gives rise to (+) NF kappa B1 p50/RelB
- beta TrCP1/SCF ubiquitin ligase complex activates or gives rise to (+) NF kappa B2 p100/RelB
- NF kappa B2 p100/RelB is a complex of RELB, NFKB2
- NF kappa B2 p100/RelB activates or gives rise to (+) NF kappa B2 p52/RelB; NF kappa B2 p100/RelB
- proteasomal ubiquitin-dependent protein catabolic process activates or gives rise to (+) NF kappa B2 p52/RelB
- NF kappa B2 p52/RelB activates or gives rise to (+) NF kappa B2 p52/RelB
- NF kappa B2 p52/RelB promotes (+) regulation of B cell activation (process)

Genes (4): CHUK, NFKB1, NFKB2, RELB